Organism: Homo sapiens

Ligands in cell-cell communication lists:
17-Epiestriol: listed by MetaLinksDB; metabolite binding; score 393
17-Hydroxyprogesterone: listed by MetaLinksDB; metabolite binding; score 443
17a-Ethynylestradiol: listed by MetaLinksDB; metabolite binding; score 230
5b-Dihydrotestosterone: listed by MetaLinksDB; metabolite binding; score 212
9-cis-Retinoic acid: listed by MetaLinksDB; metabolite binding; score 432
Aldosterone: listed by MetaLinksDB; metabolite binding; score 358
Androstanedione: listed by MetaLinksDB; metabolite binding; score 290
Androstenedione: listed by MetaLinksDB; metabolite binding; score 284
Androstenol: listed by MetaLinksDB; metabolite binding; score 438
Bexarotene: listed by MetaLinksDB; metabolite binding; score 274
Budesonide: listed by MetaLinksDB; metabolite binding; score 322
Calcitriol: listed by MetaLinksDB; metabolite binding; score 518
Cholic acid: listed by MetaLinksDB; metabolite binding; score 388
Crustecdysone: listed by MetaLinksDB; metabolite binding; score 390
Danazol: listed by MetaLinksDB; metabolite binding; score 347
Desoximetasone: listed by MetaLinksDB; metabolite binding; score 389
Dexamethasone: listed by MetaLinksDB; metabolite binding; score 454
Dihydrotestosterone: listed by MetaLinksDB; metabolite binding; score 436
Epitestosterone: listed by MetaLinksDB; metabolite binding; score 291
Estradiol: listed by MetaLinksDB; metabolite binding; score 397
Ethynodiol Diacetate: listed by MetaLinksDB; metabolite binding; score 351
Flunisolide: listed by MetaLinksDB; metabolite binding; score 294
Fluocinonide: listed by MetaLinksDB; metabolite binding; score 437
Fluorometholone: listed by MetaLinksDB; metabolite binding; score 249
Flurandrenolide: listed by MetaLinksDB; metabolite binding; score 346
Fluticasone propionate: listed by MetaLinksDB; metabolite binding; score 385
Isoursodeoxycholic acid: listed by MetaLinksDB; metabolite binding; score 393
Liothyronine: listed by MetaLinksDB; metabolite binding; score 335
Lithocholic acid: listed by MetaLinksDB; metabolite binding; score 518
Methyltestosterone: listed by MetaLinksDB; metabolite binding; score 352
Mifepristone: listed by MetaLinksDB; metabolite binding; score 509
Nandrolone: listed by MetaLinksDB; metabolite binding; score 363
Norethindrone: listed by MetaLinksDB; metabolite binding; score 446
Oleic acid: listed by MetaLinksDB; metabolite binding; score 388
PA(16:0/16:0): listed by MetaLinksDB; metabolite binding; score 484
Prednisolone: listed by MetaLinksDB; metabolite binding; score 306
Progesterone: listed by MetaLinksDB; metabolite binding; score 441
Spironolactone: listed by MetaLinksDB; metabolite binding; score 227
Stanozolol: listed by MetaLinksDB; metabolite binding; score 301
Testosterone: listed by MetaLinksDB; metabolite binding; score 369
Testosterone Propionate: listed by MetaLinksDB; metabolite binding; score 310
all-trans-Retinoic acid: listed by MetaLinksDB; metabolite binding; score 828; metabolite activation

Receptor: NR6A1
Protein name: Nuclear receptor subfamily 6 group A member 1